Compound: Butylphthalide
KEGG compound C17854

## Properties
  Formula: C12H14O2
  Exact mass: 190.0994
  Mol weight: 190.24

## Cross-references
  CAS: 6066-49-5
  PubChem: 163311856
